L-Arabinofuranose (cpd03647) in ModelSEED biochemistry

formula C5H10O5, charge 0, mass 150.0; SMILES OC[C@@H]1OC(O)[C@H](O)[C@H]1O; InChIKey HMFHBZSHGGEWLO-HWQSCIPKSA-N

Synonyms: L-Araf

KEGG C06115; MetaCyc L-arabinofuranose

Formed in:
- Glucuronoarabinoxylans <=> Xylose + L-Arabinofuranose + GLUCURONATE (rxn40601)
- H2O + ginsenoside Rc <=> L-Arabinofuranose + ginsenoside Rd (rxn43199)
- Plant-Arabinogalactans-II <=> Galactose + D-Mannose + L-Fucose + L-Arabinofuranose + GLUCURONATE (rxn43385)
- Rhamnogalacturonans-I <=> Galactose + D-Galacturonate + L-Rhamnose + L-Arabinofuranose (rxn43579)
- 2 H2O + ginsenoside Rc => D-Glucose + L-Arabinofuranose + ginsenoside F2 (rxn44525)
- H2O + Arabinoxylan <=> L-Arabinofuranose + 1-4-beta-Xylan (rxn57258)
Consumed in:
- L-Arabinofuranose + NAD-P-OR-NOP <=> H+ + L-Arabinono-1,4-lactone + NADH-P-OR-NOP (rxn41582, EC 1.1.1.376)
- NAD + L-Arabinofuranose <=> NADH + H+ + L-Arabinono-1,4-lactone (rxn42428, EC 1.1.1.46)
- L-Arabinofuranose <=> L-Arabinose (rxn45051)
- L-Arabinofuranose <=> L-Ribulose (rxn60131)